boldenone undecylenate
Rattus norvegicus, Comparative Toxicogenomics Database, MeSH C001371

Boldenone undecylenate results in increased expression of mRNA:
- Cybb, Nox4 (PMID 30116498)

Boldenone undecylenate results in increased expression of protein:
- Mb, Pcna (PMID 30116498)

Boldenone undecylenate results in decreased activity of protein:
- Cat (PMID 30116498)

Interactions in context:
- Grape Seed Extract inhibits the reaction [boldenone undecylenate results in decreased activity of CAT protein] (PMID 30116498)
- Grape Seed Extract inhibits the reaction [boldenone undecylenate results in increased expression of CYBB mRNA] (PMID 30116498)
- [boldenone undecylenate results in increased abundance of boldenone] which results in increased expression of IL1B mRNA (PMID 34719837)
- Curcumin inhibits the reaction [[boldenone undecylenate results in increased abundance of boldenone] which results in increased expression of IL1B mRNA] (PMID 34719837)
- Grape Seed Extract inhibits the reaction [boldenone undecylenate results in increased expression of MB protein] (PMID 30116498)
- [boldenone undecylenate results in increased abundance of boldenone] which results in increased expression of MYD88 mRNA (PMID 34719837)
- Curcumin inhibits the reaction [[boldenone undecylenate results in increased abundance of boldenone] which results in increased expression of MYD88 mRNA] (PMID 34719837)
- Grape Seed Extract inhibits the reaction [boldenone undecylenate results in increased expression of NOX4 mRNA] (PMID 30116498)
- Grape Seed Extract inhibits the reaction [boldenone undecylenate results in increased expression of PCNA protein] (PMID 30116498)
- [boldenone undecylenate results in increased abundance of boldenone] which results in increased expression of RELA protein (PMID 34719837)
- Curcumin inhibits the reaction [[boldenone undecylenate results in increased abundance of boldenone] which results in increased expression of RELA protein] (PMID 34719837)
- [boldenone undecylenate results in increased abundance of boldenone] which results in increased expression of TLR4 protein (PMID 34719837)
- Curcumin inhibits the reaction [[boldenone undecylenate results in increased abundance of boldenone] which results in increased expression of TLR4 protein] (PMID 34719837)
- [boldenone undecylenate results in increased abundance of boldenone] which results in increased expression of TNF mRNA (PMID 34719837)
- Curcumin inhibits the reaction [[boldenone undecylenate results in increased abundance of boldenone] which results in increased expression of TNF mRNA] (PMID 34719837)
- [boldenone undecylenate results in increased abundance of boldenone] which results in increased expression of TRAF6 mRNA (PMID 34719837)
- Curcumin inhibits the reaction [[boldenone undecylenate results in increased abundance of boldenone] which results in increased expression of TRAF6 mRNA] (PMID 34719837)

Effects on cell and tissue processes:
- boldenone undecylenate results in increased chloride transport, in Serum (PMID 30116498)
- Grape Seed Extract inhibits the reaction [boldenone undecylenate results in increased chloride transport], in Serum (PMID 30116498)
- boldenone undecylenate results in increased cholesterol biosynthetic process, in Serum (PMID 30116498)
- Grape Seed Extract inhibits the reaction [boldenone undecylenate results in increased cholesterol biosynthetic process], in Serum (PMID 30116498)
- boldenone undecylenate results in increased creatine kinase activity, in Serum (PMID 30116498)
- Grape Seed Extract inhibits the reaction [boldenone undecylenate results in increased creatine kinase activity], in Serum (PMID 30116498)
- [boldenone undecylenate results in increased abundance of boldenone] which results in increased fear-induced aggressive behavior (PMID 34719837)
- Curcumin inhibits the reaction [[boldenone undecylenate results in increased abundance of boldenone] which results in increased fear-induced aggressive behavior] (PMID 34719837)
- boldenone undecylenate results in increased feeding behavior (PMID 30116498)
- Grape Seed Extract inhibits the reaction [boldenone undecylenate results in increased feeding behavior] (PMID 30116498)
- boldenone undecylenate results in decreased glutathione biosynthetic process, in Heart (PMID 30116498)
- Grape Seed Extract inhibits the reaction [boldenone undecylenate results in decreased glutathione biosynthetic process], in Heart (PMID 30116498)
- [boldenone undecylenate results in increased abundance of boldenone] which affects glutathione metabolic process, in Prefrontal Cortex (PMID 34719837)
- [[boldenone undecylenate results in increased abundance of boldenone] which affects glutathione metabolic process] which results in decreased abundance of Glutathione, in Prefrontal Cortex (PMID 34719837)
- Curcumin inhibits the reaction [[[boldenone undecylenate results in increased abundance of boldenone] which affects glutathione metabolic process] which results in decreased abundance of Glutathione], in Prefrontal Cortex (PMID 34719837)
- boldenone undecylenate results in increased hydrogen peroxide biosynthetic process, in Myocardium (PMID 30116498)
- Grape Seed Extract inhibits the reaction [boldenone undecylenate results in increased hydrogen peroxide biosynthetic process], in Myocardium (PMID 30116498)
- [boldenone undecylenate results in increased abundance of boldenone] which results in increased irritable aggressive behavior (PMID 34719837)
- Curcumin inhibits the reaction [[boldenone undecylenate results in increased abundance of boldenone] which results in increased irritable aggressive behavior] (PMID 34719837)
- boldenone undecylenate results in increased lactate dehydrogenase activity, in Serum (PMID 30116498)
- Grape Seed Extract inhibits the reaction [boldenone undecylenate results in increased lactate dehydrogenase activity], in Serum (PMID 30116498)
- [boldenone undecylenate results in increased abundance of boldenone] which affects lipid catabolic process, in Prefrontal Cortex (PMID 34719837)
- [[boldenone undecylenate results in increased abundance of boldenone] which affects lipid catabolic process] which results in increased abundance of Malondialdehyde, in Prefrontal Cortex (PMID 34719837)
- boldenone undecylenate results in increased lipid catabolic process, in Heart (PMID 30116498)
- Curcumin inhibits the reaction [[[boldenone undecylenate results in increased abundance of boldenone] which affects lipid catabolic process] which results in increased abundance of Malondialdehyde], in Prefrontal Cortex (PMID 34719837)
- Grape Seed Extract inhibits the reaction [boldenone undecylenate results in increased lipid catabolic process], in Heart (PMID 30116498)
- [boldenone undecylenate results in increased abundance of boldenone] which affects nitric oxide metabolic process, in Prefrontal Cortex (PMID 34719837)
- [[boldenone undecylenate results in increased abundance of boldenone] which affects nitric oxide metabolic process] which results in increased abundance of Nitric Oxide, in Prefrontal Cortex (PMID 34719837)
- Curcumin inhibits the reaction [[[boldenone undecylenate results in increased abundance of boldenone] which affects nitric oxide metabolic process] which results in increased abundance of Nitric Oxide], in Prefrontal Cortex (PMID 34719837)
- boldenone undecylenate results in increased potassium ion export across plasma membrane, in Serum (PMID 30116498)
- Grape Seed Extract inhibits the reaction [boldenone undecylenate results in increased potassium ion export across plasma membrane], in Serum (PMID 30116498)
- [boldenone undecylenate results in increased abundance of boldenone] which affects serotonin metabolic process, in Prefrontal Cortex (PMID 34719837)
- [[boldenone undecylenate results in increased abundance of boldenone] which affects serotonin metabolic process] which results in decreased abundance of Serotonin, in Prefrontal Cortex (PMID 34719837)
- Curcumin inhibits the reaction [[[boldenone undecylenate results in increased abundance of boldenone] which affects serotonin metabolic process] which results in decreased abundance of Serotonin], in Prefrontal Cortex (PMID 34719837)
- boldenone undecylenate results in decreased sodium ion export across plasma membrane, in Serum (PMID 30116498)
- Grape Seed Extract inhibits the reaction [boldenone undecylenate results in decreased sodium ion export across plasma membrane], in Serum (PMID 30116498)
- boldenone undecylenate results in decreased superoxide dismutase activity, in Heart (PMID 30116498)
- Grape Seed Extract inhibits the reaction [boldenone undecylenate results in decreased superoxide dismutase activity], in Heart (PMID 30116498)
- [boldenone undecylenate results in increased abundance of boldenone] which results in increased territorial aggressive behavior (PMID 34719837)
- Curcumin inhibits the reaction [[boldenone undecylenate results in increased abundance of boldenone] which results in increased territorial aggressive behavior] (PMID 34719837)
